Companion cell, ears
Zea mays, GreenCells

Tissue: ears

Published markers (1):
- Zm00001d008646:  -; https://doi.org/10.1016/j.devcel.2020.12.015
